Target: hsa-miR-186-3p
Organism: Homo sapiens
Identifier: MIMAT0004612

Regulation collected from pathway and interaction resources:
- NR3C2 (Mineralocorticoid receptor) induces transcription of hsa-miR-186-3p [TransmiR; PMID 26082033]
- RUNX3 (Runt-related transcription factor 3) induces transcription of hsa-miR-186-3p [TransmiR; PMID 28637025]